Compound: Di-n-hexyl phthalate
KEGG compound C14504
Also called: Dihexyl 1,2-benzenedicarboxylate; Dihexyl phthalate

[Properties]
- Formula: C20H30O4
- Exact mass: 334.2144
- Mol weight: 334.4498

[Classification]
- Endocrine disrupting compounds > Plasticizers and plastics > Phthalates

[Cross-references]
- CAS: 84-75-3
- PubChem: 17395504
- ChEBI: 34678
- NIKKAJI: J35.438D
